Saccharomyces cerevisiae S288C: enzymatic reactions outside pathways, EC 2.1

Source: YeastCyc

Reactions:
- S-adenosyl-L-methionine + adenine645 in 25S rRNA => N1-methyladenine645 in 25S rRNA + S-adenosyl-L-homocysteine + H+ (EC 2.1.1.287; RXN-14550)
   enzyme: 25S rRNA (adenine645-N1)-methyltransferase, encoded by RRP8 (YDR083W)
- S-adenosyl-L-methionine + adenine2142 in 25S rRNA => N1-methyladenine2142 in 25S rRNA + S-adenosyl-L-homocysteine + H+ (EC 2.1.1.286; RXN-14549)
   enzyme: 25S rRNA (adenine2142-N1)-methyltransferase, encoded by YBR141C
- S-adenosyl-L-methionine + 7-(2-hydroxy-3-amino-3-carboxypropyl)-wyosine37 in tRNAPhe => 7-[4-methoxy-(2-hydroxy-3-amino-3-carboxypropyl)]-wyosine37 in tRNAPhe + S-adenosyl-L-homocysteine (EC 2.1.1.290; RXN-14539)
   enzyme: 7-(2-hydroxy-3-amino-3-carboxypropyl)-wyosine carboxycarbonylase, encoded by TYW4 (YOL141W)
- seleno-L-homocysteine + 5-methyltetrahydropteroyl tri-L-glutamate => seleno-L-methionine + tetrahydropteroyl tri-L-glutamate (EC 2.1.1.14; RXN-12730)
   enzyme: 5-methyltetrahydropteroyltriglutamate-homocysteine S-methyltransferase, encoded by MET6 (YER091C)
- S-adenosyl-L-methionine + a guanine9 in tRNA => an N1-methylguanine9 in tRNA + S-adenosyl-L-homocysteine + H+ (EC 2.1.1.221; RXN-12459)
   enzyme: tRNA (guanine9-N1)-methyltransferase, encoded by TRM10 (YOL093W); evidence: experimental, PMID 12702816
- S-adenosyl-L-methionine + a guanine37 in tRNA => an N1-methylguanine37 in tRNA + S-adenosyl-L-homocysteine + H+ (EC 2.1.1.228; RXN-12458)
   enzyme: tRNA (guanine37-N1)-methyltransferase, encoded by TRM5 (YHR070W); evidence: experimental, PMID 17652090
- S-adenosyl-L-methionine + a [phosphatase 2A protein] C-terminal L-leucine => S-adenosyl-L-homocysteine + a [phosphatase 2A protein] C-terminal L-leucine methyl ester (EC 2.1.1.233; RXN-12317)
   enzyme: leucine carboxy methyltransferase, encoded by PPM1 (YDR435C)
- S-adenosyl-L-methionine + a guanosine2922 in 27S pre-rRNA => a 2-O-methylguanosine2922 in 27S pre-rRNA + S-adenosyl-L-homocysteine + H+ (EC 2.1.1.167; RXN-11581)
   enzyme: 27S pre-rRNA (guanosine2922-2'-O)-methyltransferase, encoded by SPB1 (YCL054W)
- S-adenosyl-L-methionine + a uridine2791 in 21S rRNA => S-adenosyl-L-homocysteine + a 2'-O-methyluridine2791 in 21S rRNA + H+ (EC 2.1.1.168; RXN-11580)
   enzyme: 21S rRNA (uridine2791-2'-O) methyltransferase, encoded by MRM2 (YGL136C)
- S-adenosyl-L-methionine + a [protein]-α-L-glutamate => S-adenosyl-L-homocysteine + a [protein]-L-glutamate-O5-methyl-ester (EC 2.1.1.80; CHER-RXN)
   enzyme: tRNA methyltransferase, encoded by TYW4 (YOL141W)
- a [protein]-L-cysteine + an O6-methylguanine in DNA => a [protein]-S-methyl-L-cysteine + a guanine in DNA (EC 2.1.1.63; 2.1.1.63-RXN)
   enzyme: O-6-MethylGuanine-DNA methylTransferase, encoded by MGT1 (YDL200C)
- S-adenosyl-L-methionine + a uracil54 in tRNA => a 5-methyluracil54 in tRNA + S-adenosyl-L-homocysteine + H+ (EC 2.1.1.35; TRNA-URACIL-5--METHYLTRANSFERASE-RXN)
   enzyme: Transfer RNA Methyltransferase, encoded by TRM2 (YKR056W)
- S-adenosyl-L-methionine + a guanine46 in tRNA => an N7-methylguanine46 in tRNA + S-adenosyl-L-homocysteine (EC 2.1.1.33; TRNA-GUANINE-N7--METHYLTRANSFERASE-RXN)
   enzyme: Transfer RNA methyltransferase, gene not recorded (protein CPX-1632)
- S-adenosyl-L-methionine + nicotinamide => S-adenosyl-L-homocysteine + 1-methylnicotinamide (EC 2.1.1.1; NICOTINAMIDE-N-METHYLTRANSFERASE-RXN)
   enzyme: Nicotinamide N-methylTransferase, encoded by NNT1 (YLR285W)
- L-homocysteine + S-methyl-L-methionine => 2 L-methionine + H+ (EC 2.1.1.10; MMUM-RXN)
   enzyme: AdoMet-homocysteine methyltransferase, encoded by SAM4 (YPL273W)
   enzyme: S-Methylmethionine Homocysteine methylTransferase, encoded by MHT1 (YLL062C)
- an N10-formyltetrahydrofolate + an L-methionyl-[initiator tRNAMet] => a tetrahydrofolate + an N-formyl-L-methionyl-[initiator tRNAmet] + H+ (EC 2.1.2.9; METHIONYL-TRNA-FORMYLTRANSFERASE-RXN)
   enzyme: methionyl-tRNA formyltransferase, encoded by FMT1 (YBL013W); evidence: experimental, PMID 5277072
- S-adenosyl-L-methionine + (2R,3S)-3-isopropylmalate => (2S,3R)-3-hydroxy-2-isopropyl-4-methoxy-4-oxobutanoate + S-adenosyl-L-homocysteine (EC 2.1.1.145; RXN3O-9965)
   enzyme: (2R,3S)-3-isopropylmalate 4-methyltransferase, encoded by TMT1 (YER175C); Km (2R,3S)-3-isopropylmalate 127 µM; evidence: experimental, PMID 15147181
- S-adenosyl-L-methionine + L-homocysteine => L-methionine + S-adenosyl-L-homocysteine + H+ (EC 2.1.1.10; HOMOCYSTEINE-S-METHYLTRANSFERASE-RXN)
   enzyme: S-Methylmethionine Homocysteine methylTransferase, encoded by MHT1 (YLL062C)
   enzyme: S-adenosylmethionine-homocysteine S-methyltransferase, encoded by SAM4 (YPL273W)
- S-adenosyl-L-methionine + cycloartenol => H+ + S-adenosyl-L-homocysteine + 24-methylenecycloartanol (EC 2.1.1.41; RXN-4021)
   enzyme: sterol 24-C-methyltransferase, encoded by ERG6 (YML008C)
- S-adenosyl-L-methionine + a [cytochrome c]-L-lysine => a [cytochrome c]-N6-methyl-L-lysine + S-adenosyl-L-homocysteine + H+ (EC 2.1.1.59; 2.1.1.59-RXN)
   enzyme: [cytochrome c]-lysine N-methyltransferase, encoded by CTM1 (YHR109W)
- S-adenosyl-L-methionine + a guanosine18 in tRNA => a 2'-O-methylguanosine18 in tRNA + S-adenosyl-L-homocysteine + H+ (EC 2.1.1.34; 2.1.1.34-RXN)
   enzyme: tRna ribose methylase, encoded by TRM3 (YDL112W)
- S-adenosyl-L-methionine + an adenine in mRNA => S-adenosyl-L-homocysteine + an N6-methyladenine in mRNA + H+ (EC 2.1.1.348; RXN-19346)
   enzyme: mRNA m6A methyltransferase, gene not recorded (protein CPX-3211)
- S-adenosyl-L-methionine + trans-aconitate => (E)-2-(methoxycarbonylmethyl)butenedioate + S-adenosyl-L-homocysteine (EC 2.1.1.145; 2.1.1.145-RXN)
   enzyme: trans-aconitate 3-methyltransferase, encoded by TMT1 (YER175C); Km trans-aconitate 53 µM; evidence: experimental, PMID 11695919, 15147181
- S-adenosyl-L-methionine + [histone]-L-arginine => S-adenosyl-L-homocysteine + [histone]-Nω-methyl-arginine + 2 H+ (EC 2.1.1.321; 2.1.1.125-RXN)
   enzyme: protein arginine N-methyltransferase, encoded by HSL7 (YBR133C)
- S-adenosyl-L-methionine + a [protein] C-terminal S-farnesyl-L-cysteine => a [protein] C-terminal S-farnesyl-L-cysteine methyl ester + S-adenosyl-L-homocysteine (EC 2.1.1.100; 2.1.1.100-RXN)
   enzyme: STErile, encoded by STE14 (YDR410C)
- 3 S-adenosyl-L-methionine + a [histone H3]-L-lysine-79 => 3 S-adenosyl-L-homocysteine + a [histone H3] N6,N6,N6-trimethyl-L-lysine-79 + 3 H+ (EC 2.1.1.360; RXN-20620)
   enzyme: histone H3 lysine-79 N-trimethyltransferase, encoded by DOT1 (YDR440W)
- 3 S-adenosyl-L-methionine + a [histone H3]-L-lysine-36 => 3 S-adenosyl-L-homocysteine + a [histone H3] N6,N6,N6-trimethyl-L-lysine-36 + 3 H+ (EC 2.1.1.359; RXN-20619)
   enzyme: histone H3 lysine-36 N-trimethyltransferase, encoded by SET2 (YJL168C)
- 3 S-adenosyl-L-methionine + a [histone H3]-L-lysine-4 => 3 S-adenosyl-L-homocysteine + a [histone H3] N6,N6,N6-trimethyl-L-lysine-4 + 3 H+ (EC 2.1.1.354; RXN-20616)
   enzyme: histone H3 lysine-4 N-trimethyltransferase, gene not recorded (protein CPX-1039)
- 2 S-adenosyl-L-methionine + uroporphyrinogen-III => 2 S-adenosyl-L-homocysteine + precorrin-2 + H+ (EC 2.1.1.107; RXN-13403)
   enzyme: uroporphyrinogen-III C-methyltransferase, encoded by MET1 (YKR069W); evidence: experimental, PMID 9003798
- S-adenosyl-L-methionine + a [protein]-L-arginine => S-adenosyl-L-homocysteine + [protein]-N5-methyl-L-arginine + H+ (EC 2.1.1.322; RXN-16890)
   enzyme: arginine N5 methyltransferase, encoded by RMT2 (YDR465C); evidence: experimental, PMID 9873020
- S-adenosyl-L-methionine + a [protein]-L-arginine <=> S-adenosyl-L-homocysteine + a [protein]-Nω-methyl-L-arginine + H+ (EC 2.1.1.321; RXN-16889)
   enzyme: protein-arginine omega-N methyltransferase, encoded by HMT1 (YBR034C)
- S-adenosyl-L-methionine + a uracil2634 in 25S rRNA => S-adenosyl-L-homocysteine + an N3-methyluracil2634 in 25S rRNA + H+ (EC 2.1.1.313; RXN-15846)
   enzyme: 25S rRNA (uracil2634-N3)-methyltransferase, encoded by BMT5 (YIL096C)
- S-adenosyl-L-methionine + a uracil2843 in 25S rRNA => S-adenosyl-L-homocysteine + an N3-methyluracil2843 in 25S rRNA + H+ (EC 2.1.1.312; RXN-15845)
   enzyme: 25S rRNA (uracil2843-N3)-methyltransferase, encoded by BMT6 (YLR063W)
- S-adenosyl-L-methionine + a cytosine2278 in 25S rRNA => S-adenosyl-L-homocysteine + a 5-methylcytosine2278 in 25S rRNA + H+ (EC 2.1.1.311; RXN-15844)
   enzyme: 25S rRNA (cytosine2278-C5)-methyltransferase, encoded by RCM1 (YNL022C)
- S-adenosyl-L-methionine + a cytosine2870 in 25S rRNA => S-adenosyl-L-homocysteine + a 5-methylcytosine2870 in 25S rRNA + H+ (EC 2.1.1.310; RXN-15843)
   enzyme: 25S rRNA (cytosine2870-C5)-methyltransferase, encoded by NOP2 (YNL061W)
- S-adenosyl-L-methionine + a guanine1575 in 18S tRNA => S-adenosyl-L-homocysteine + an N7-methylguanine1575 in 18S rRNA (EC 2.1.1.309; RXN-15842)
   enzyme: 18S rRNA (guanine1575-N7)-methyltransferase, gene not recorded
- 5,10-methylene-tetrahydromethanopterin + 3-methyl-2-oxobutanoate + H2O <=> 2-dehydropantoate + tetrahydromethanopterin (EC 2.1.2.11; RXN-15635)
   enzyme: 3-methyl-2-oxobutanoate hydroxymethyltransferase, encoded by ECM31 (YBR176W)
- 2 S-adenosyl-L-methionine + a guanine26 in tRNA => an N2dimethylguanine26 in tRNA + 2 S-adenosyl-L-homocysteine + 2 H+ (EC 2.1.1.216; RXN-12377)
   enzyme: tRNA (guanine26-N2)-dimethyltransferase, encoded by TRM1 (YDR120C); evidence: experimental, PMID 9801306
- S-adenosyl-L-methionine + a [release factor]-L-glutamine => a [release factor]-N5-methyl-L-glutamine + S-adenosyl-L-homocysteine + H+ (EC 2.1.1.297; RXN-14992)
   enzyme: peptide chain release factor N5-glutamine methyltransferase, gene not recorded
